Pathway figure: Isoliquiritigenin Alleviates Semen Strychni-Induced Neurotoxicity by Restoring the Metabolic Pathway of Neurotransmitters in Rats
Paper: Isoliquiritigenin Alleviates Semen Strychni-Induced Neurotoxicity by Restoring the Metabolic Pathway of Neurotransmitters in Rats. Lu Wang, et al. Front Pharmacol. 2021;12:762290. PMC8634445, F1

Caption: The maximally tolerated dose of rats was determined in pre-experiment (A). Pre-experiment was employed to determine a dose that can cause poisoning but is not lethal. The animals were divided into three groups: SSE 100, 125, and 150 mg/kg, with three rats in each group. The experimental workflow for SSE intoxication and ISL detoxification (B).
